Reaction: Oxaloacetate + 3-Hydroxykynurenine <-> L-Aspartate + 4-(2-Amino-3-hydroxyphenyl)-2,4-dioxobutanoate (SABIO-RK)

Rattus norvegicus: kynurenine---oxoglutarate transaminase (EC 2.6.1.7), Aadat (Q64602). Source: Purification, characterization and identification of rat liver mitochondrial kynurenine aminotransferase with alpha-aminoadipate aminotransferase (PMID 6830814).
  Oxaloacetate + 3-Hydroxykynurenine => 4-(2-Amino-3-hydroxyphenyl)-2,4-dioxobutanoate + L-Aspartate; tissue liver; cofactor Pyridoxal phosphate; rate law Michaelis-Menten; pH 6.5, 37 °C; Km(Oxaloacetate) 0.00065 ± 5e-05 M, concentration(3-Hydroxykynurenine) 0.001 M, concentration(Pyridoxal phosphate) 5e-05 M